# App695-Grin1-Grin2b complex
Organism: Rattus norvegicus
Source: CORUM 5.0

Subunits:
App
Grin1
Grin2b